KRT9 (keratin 9)
Signalling relations curated in SPIKE. Organism: Homo sapiens.

- Interacts with: CDH1 (Y2H) [PMID 17145710]; TANK (Y2H) [PMID 14743216, 17145710]; APC (Y2H) [PMID 17145710]; YWHAQ [PMID 15324660]; SH3GL3 (Y2H) [PMID 17145710]